YOL107W (SGD:S000005467)
GO-CAM causal activity model. Organism: Saccharomyces cerevisiae S288C.

Annotated activities:
- YOL107W has no recorded biological process [no data found: GO_REF:0000015]
- YOL107W has no recorded molecular function [no data found: GO_REF:0000015]
Other statements:
- YOL107W (located in COPI-coated vesicle) [high throughput direct assay: PMID 14562095]
- YOL107W (located in Golgi apparatus) [high throughput direct assay: PMID 14562095]